Anogenital distance (AGD), increased
Key event 2365, AOP-Wiki

Level of organisation: Tissue
Organ: perineum
Component: process androgen receptor signaling pathway (GO:0030521), object Musculature of female perineum (FMA:264623), action increased
Upstream events: Androgen receptor activation, increased
Taxa (evidence): rat (high), human (low)
Life stages: Fetal (high)
Sex: Female (high)

Part of:
- Androgen receptor agonism leading to long anogenital distance (AGD) in female offspring (AOP 547, as adverse outcome)

How it works:
Anogenital distance (AGD)—the span between the anus and the external genitalia—is a sexually dimorphic trait observed in both rodents and humans, where males exhibit an AGD approximately twice as long as that of females (Liu et al., 2014; Salazar-Martinez et al., 2004; Schwartz et al., 2019; Sharpe, 2020; Thankamony et al., 2016; Wise, 2024). This difference arises from the influence of androgens during fetal development, which drive the formation of secondary sexual characteristics. Presence of androgen in the male fetus drives he elongation of perineum, whereas the lack of androgen in female fetuses prevents this masculinization process (Ipulan et al., 2016; Schwartz et al., 2019; Sharpe, 2020; Welsh et al., 2008).
In rats, androgens act within a critical developmental window – around gestational days 15.5 to 18.5 (Welsh et al, 2008; MacLeod et al., 2010) - and AGD has gained recognition as a reliable proxy for assessing the intrauterine hormonal environment. In XY fetuses, insufficient androgen exposure results in a shorter AGD, while in XX fetuses, excessive androgen exposure can lead to an elongated AGD. This pattern has been observed in both human and rodent studies (Schwartz et al., 2019).

How it is measured or detected:
In rodent studies, anogenital distance (AGD) is measured as the span between the genital papilla and the anus using a stereomicroscope equipped with a micrometer eyepiece. To account for body size, the AGD index (AGDi) is calculated by dividing AGD by the cube root of the body weight.
For statistical analysis, it is essential to treat the litter as the experimental unit, especially when multiple pups from the same litter are assessed. In such cases, statistical models are adjusted by including litter as an independent, random, and nested factor. Additionally, AGD measurements are analyzed using body weight as a covariate, in accordance with the recommendations outlined in OECD Guidance Document 151 (2013).

Taxonomic applicability:
Taxonomic Applicability
The biologically plausible taxonomic applicability domain is mammals, as fetal masculinization is regulated by androgens across all mammalian species (Welsh et al., 2014). The empirical taxonomic applicability domain is based on rat, supported by prenatal studies demonstrating that exogenous androgen treatment leads to a measurable increase in female AGD (Armoskus et al., 2014; Guerra et al., 2014; Hotchkiss et al., 2007; Sathishkumar et al., 2011; Welsh et al., 2009; Wilson et al., 2002; Wolf et al., 2002; Wolf et al., 2004). In humans, epidemiological studies show that patients with polycystic ovary syndrome (PCOS) presents with a longer AGD than controls (Pan et al., 2021; Zamani et al., 2023). There is also some conflicting evidence that girls born to women with PCOS have longer AGD. Evidence regarding AGD in daughters of women with PCOS is mixed: Barrett et al. (2018) reported an association, whereas Glintborg et al. (2019) did not. Additionally, one study found that fetuses of women with PCOS exhibited longer AGD (Perlman et al., 2020).
Sex applicability
This KE focuses on effects on AGD in females. A long AGD in female offspring is a marker of excess (ectopic) androgen action during fetal life (Schwartz et al. 2019). A longer AGD is thus a sign of virilization of the female fetus.
Life Stage Applicability
Growth of AGD in rats is regulated by androgens during the masculinization programming window, which occurs during fetal development between GD15-18 (Welsh et al., 2008; Mc Leod et al, 2010).

References:
Armoskus, C., Mota, T., Moreira, D., & Tsai, H.-W. (2014). Effects of Prenatal Testosterone Exposure on Sexually Dimorphic Gene Expression in the Neonatal Mouse Cortex and Hippocampus. Journal of Steroids & Hormonal Science,5(3), 1000139.
Barrett, E. S., Hoeger, K. M., Sathyanarayana, S., Abbott, D. H., Redmon, J. B., Nguyen, R. H. N., & Swan, S. H. (2018). Anogenital distance in newborn daughters of women with polycystic ovary syndrome indicates fetal testosterone exposure. Journal of Developmental Origins of Health and Disease, 9(3), 307–314. https://doi.org/10.1017/S2040174417001118
Glintborg, D., Jensen, R. C., Schmedes, A. V., Brandslund, I., Kyhl, H. B., Jensen, T. K., & Andersen, M. S. (2019). Anogenital distance in children born of mothers with polycystic ovary syndrome: The Odense Child Cohort. Human Reproduction, 34(10), 2061–2070. https://doi.org/10.1093/humrep/dez122
Guerra, M. T., Silva, R. F., Luchiari, H. R., Sanabria, M., & Kempinas, W. D. G. (2014). Perinatal androgenic exposure and reproductive health effects female rat offspring. Journal of Toxicology and Environmental Health. Part A, 77(7), 375–389. https://doi.org/10.1080/15287394.2013.874881
Hotchkiss, A. K., Furr, J., Makynen, E. A., Ankley, G. T., & Gray, L. E. J. (2007). In utero exposure to the environmental androgen trenbolone masculinizes female Sprague-Dawley rats. Toxicology Letters, 174(1–3), 31–41. https://doi.org/10.1016/j.toxlet.2007.08.008
Ipulan, L. A., Raga, D., Suzuki, K., Murashima, A., Matsumaru, D., Cunha, G., & Yamada, G. (2016). Investigation of sexual dimorphisms through mouse models and hormone/hormone-disruptor treatments. Differentiation; Research in Biological Diversity, 91(4–5), 78–89. https://doi.org/10.1016/j.diff.2015.11.001
Liu, C., Xu, X., & Huo, X. (2014). Anogenital distance and its application in environmental health research. Environmental Science and Pollution Research International, 21(8), 5457–5464. https://doi.org/10.1007/s11356-014-2570-z
MacLeod, D. J., Sharpe, R. M., Welsh, M., Fisken, M., Scott, H. M., Hutchison, G. R., Drake, A. J., & Van Den Driesche, S. (2010). Androgen action in the masculinization programming window and development of male reproductive organs.International Journal of Andrology, 33(2), 279–287. https://doi.org/10.1111/j.1365-2605.2009.01005.x
OECD (2013). Guidance Document Supporting OECD Test Guideline 443 on the Extended One-generation Reproductive Toxicity Test, Series on Testing and Assessment No. 151, https://www.oecd.org/en/publications/guidance-document-on-standardised-test-guidelines-for-evaluating-chemicals-for-endocrine-disruption-2nd-edition_9789264304741-en.html
OECD (2018), Test No. 414: Prenatal Developmental Toxicity Study, OECD Guidelines for the Testing of Chemicals, Section 4, OECD Publishing, Paris, https://doi.org/10.1787/9789264070820-en.
OECD (2025a), Test No. 443: Extended One-Generation Reproductive Toxicity Study, OECD Guidelines for the Testing of Chemicals, Section 4, OECD Publishing, Paris, https://doi.org/10.1787/9789264185371-en.
OECD (2025b), Test No. 421: Reproduction/Developmental Toxicity Screening Test, OECD Guidelines for the Testing of Chemicals, Section 4, OECD Publishing, Paris, https://doi.org/10.1787/9789264264380-en.
Pan, Z., Zhu, F., & Zhou, K. (2021). A Systematic Review of Anogenital Distance and Gynecological Disorders: Endometriosis and Polycystic Ovary Syndrome. Frontiers in Endocrinology, 12, 696879. https://doi.org/10.3389/fendo.2021.696879
Perlman, S., Toledano, Y., Kivilevitch, Z., Halevy, N., Rubin, E., & Gilboa, Y. (2020). Foetal Sonographic Anogenital Distance Is Longer in Polycystic Ovary Syndrome Mothers. Journal of Clinical Medicine, 9(9), 2863. https://doi.org/10.3390/jcm9092863
Salazar-Martinez, E., Romano-Riquer, P., Yanez-Marquez, E., Longnecker, M. P., & Hernandez-Avila, M. (2004). Anogenital distance in human male and female newborns: A descriptive, cross-sectional study. Environmental Health, 3(1), 8. https://doi.org/10.1186/1476-069X-3-8
Sathishkumar, K., Elkins, R., Chinnathambi, V., Gao, H., Hankins, G. D. V., & Yallampalli, C. (2011). Prenatal testosterone-induced fetal growth restriction is associated with down-regulation of rat placental amino acid transport. Reproductive Biology and Endocrinology : RB&E, 9, 110. https://doi.org/10.1186/1477-7827-9-110
Schwartz, C. L., Christiansen, S., Vinggaard, A. M., Axelstad, M., Hass, U., & Svingen, T. (2019). Anogenital distance as a toxicological or clinical marker for fetal androgen action and risk for reproductive disorders. Archives of Toxicology, 93(2), 253–272. https://doi.org/10.1007/s00204-018-2350-5
Sharpe, R. M. (2020). Androgens and the masculinization programming window: Human-rodent differences. Biochemical Society Transactions, 48(4), 1725–1735. https://doi.org/10.1042/BST20200200
Thankamony, A., Pasterski, V., Ong, K. K., Acerini, C. L., & Hughes, I. A. (2016). Anogenital distance as a marker of androgen exposure in humans. Andrology, 4(4), 616–625. https://doi.org/10.1111/andr.12156
Welsh, M., Saunders, P. T. K., Fisken, M., Scott, H. M., Hutchison, G. R., Smith, L. B., & Sharpe, R. M. (2008). Identification in rats of a programming window for reproductive tract masculinization, disruption of which leads to hypospadias and cryptorchidism. Journal of Clinical Investigation, 118(4), 1479–1490. https://doi.org/10.1172/JCI34241
Welsh, M., Sharpe, R., Walker, M., Smith, L., & Saunders, P. (2009). New Insights into the Role of Androgens in Wolffian Duct Stabilization in Male and Female Rodents. Endocrinology, 150(5), 2472–2480. (WOS:000265407500056). https://doi.org/10.1210/en.2008-0529
Welsh, M., Suzuki, H., & Yamada, G. (2014). The Masculinization Programming Window. In O. Hiort & S. F. Ahmed (Eds), Endocrine Development (Vol. 27, pp. 17–27). S. Karger AG. https://doi.org/10.1159/000363609
Wilson, V. S., Lambright, C., Ostby, J., & Gray, L. E. J. (2002). In vitro and in vivo effects of 17beta-trenbolone: A feedlot effluent contaminant. Toxicological Sciences : An Official Journal of the Society of Toxicology, 70(2), 202–211. https://doi.org/10.1093/toxsci/70.2.202
Wise, L. D. (2024). Rodent anogenital distance recommendations. Birth Defects Research, 116(6), e2347. https://doi.org/10.1002/bdr2.2347
Wolf, C. J., Hotchkiss, A., Ostby, J. S., LeBlanc, G. A., & Gray, L. E. J. (2002). Effects of prenatal testosterone propionate on the sexual development of male and female rats: A dose-response study. Toxicological Sciences : An Official Journal of the Society of Toxicology, 65(1), 71–86. https://doi.org/10.1093/toxsci/65.1.71
Wolf, C. J., LeBlanc, G. A., & Gray, L. E. J. (2004). Interactive effects of vinclozolin and testosterone propionate on pregnancy and sexual differentiation of the male and female SD rat. Toxicological Sciences : An Official Journal of the Society of Toxicology, 78(1), 135–143. https://doi.org/10.1093/toxsci/kfh018
Zamani, P., Hemati, Z., Kelishadi, R., Kolahdozan, S., Dianatinasab, M., & Keikha, M. (2023). Association between anogenital distance as a noninvasive index in the diagnosis and prognosis of reproductive disorder: A systematic review. International Journal of Reproductive Biomedicine, 21(8), 599–618. https://doi.org/10.18502/ijrm.v21i8.14016